MNXR146067: Phosphatidylinositol 4-kinase

Reaction: ATP + 1-phosphatidyl-1D-myo-inositol(1-) = ADP + 1-phosphatidyl-1D-myo-inositol 4-phosphate(3-)
Not balanced or not checked.
Compounds:
- ATP (MNXM3; chebi:30616), C10H12N5O13P3, charge -4, SMILES NC1=NC=NC2=C1N=CN2[C@@H]1O[C@H](COP(=O)([O-])OP(=O)([O-])OP(=O)([O-])[O-])[C@@H](O)[C@H]1O
- 1-phosphatidyl-1D-myo-inositol(1-) (MNXM730338; biggM:pail_cho)
- ADP (MNXM40333; chebi:456216), C10H12N5O10P2, charge -3, SMILES NC1=NC=NC2=C1N=CN2[C@@H]1O[C@H](COP(=O)([O-])OP(=O)([O-])[O-])[C@@H](O)[C@H]1O
- 1-phosphatidyl-1D-myo-inositol 4-phosphate(3-) (MNXM727361; biggM:pail4p_cho)
EC numbers: 2.7.1.67 (1-phosphatidylinositol 4-kinase)

The same reaction in each source database:
- BiGG PIK4_cho (Phosphatidylinositol 4-kinase): ADP C10H12N5O10P2 + H+ + 1-phosphatidyl-1D-myo-inositol 4-phosphate(3-) = ATP C10H12N5O13P3 + 1-phosphatidyl-1D-myo-inositol(1-)
- BiGG PIK4n_cho (Phosphatidylinositol 4-kinase, nuclear): ADP C10H12N5O10P2 + H+ + 1-phosphatidyl-1D-myo-inositol 4-phosphate(3-) = ATP C10H12N5O13P3 + 1-phosphatidyl-1D-myo-inositol(1-)
